SNX17: pathway-derived functional interactions
Reactome functional interaction network. Organism: Homo sapiens.

- SNX17 is acted on by [expression control] TAF1.